Reaction: N-terminal S-1,2-diacyl-sn-glyceryl-L-cysteinyl-[lipoprotein] + a glycerophospholipid = N-acyl-S-1,2-diacyl-sn-glyceryl-L-cysteinyl-[lipoprotein] + a 2-acyl-sn-glycero-3-phospholipid
Not balanced or not checked.
Compounds:
- N-terminal S-1,2-diacyl-sn-glyceryl-L-cysteinyl-[lipoprotein] (MNXM1090938; rheaG:14681)
- a glycerophospholipid (MNXM742070; chebi:136912), C5H5O8P*3, charge -1, SMILES [*]OP(=O)([O-])OC[C@@H](COC([*])=O)OC([*])=O
- N-acyl-S-1,2-diacyl-sn-glyceryl-L-cysteinyl-[lipoprotein] (MNXM1090939; rheaG:14684)
- a 2-acyl-sn-glycero-3-phospholipid (MNXM742381; chebi:140660), C4H6O7P*2, charge -1, SMILES [*]OP(=O)([O-])OC[C@@H](CO)OC([*])=O

The same reaction in each source database:
- Rhea: N-terminal S-1,2-diacyl-sn-glyceryl-L-cysteinyl-[lipoprotein] + a glycerophospholipid = N-acyl-S-1,2-diacyl-sn-glyceryl-L-cysteinyl-[lipoprotein] + a 2-acyl-sn-glycero-3-phospholipid + H(+)

Names: apolipoprotein N-acyltransferase
EC numbers: 2.3.1.269 (apolipoprotein N-acyltransferase)
Source identifiers: Rhea 48228
MetaNetX MNXR169169
